Transferases; Acyltransferases; Transferring groups other than amino-acyl groups
Rhea reaction RHEA:45948

Enzyme classification: EC 2.3.1.338, Transferases; Acyltransferases; Transferring groups other than amino-acyl groups; EC 2.3.1.48, histone acetyltransferase
Equation: L-lysyl-[protein] + acetyl-CoA = N(6)-acetyl-L-lysyl-[protein] + CoA + H(+)
Left side:
- L-lysyl-[protein]: GENERIC:9752; reactive part L-lysine residue (CHEBI:29969)
- acetyl-CoA [acetyl-CoA(4−)]: CHEBI:57288; formula C23H34N7O17P3S, charge -4; SMILES CC(=O)SCCNC(=O)CCNC(=O)[C@H](O)C(C)(C)COP(=O)([O-])OP(=O)([O-])OC[C@H]1O[C@@H](n2cnc3c(N)ncnc32)[C@H](O)[C@@H]1OP(=O)([O-])[O-]
Right side:
- N(6)-acetyl-L-lysyl-[protein]: GENERIC:10731; reactive part N(6)-acetyl-L-lysine residue (CHEBI:61930)
- CoA [coenzyme A(4−)]: CHEBI:57287; formula C21H32N7O16P3S, charge -4; SMILES CC(C)(COP(=O)([O-])OP(=O)([O-])OC[C@H]1O[C@@H](n2cnc3c(N)ncnc32)[C@H](O)[C@@H]1OP(=O)([O-])[O-])[C@@H](O)C(=O)NCCC(=O)NCCS
- H(+) [hydron]: CHEBI:15378; formula H, charge 1; SMILES [H+]
Reaction SMILES (left to right): *N[C@@H](CCCC[NH3+])C(*)=O.CC(=O)SCCNC(=O)CCNC(=O)[C@H](O)C(C)(C)COP(=O)([O-])OP(=O)([O-])OC[C@H]1O[C@@H](N2C=NC3=C2N=CN=C3N)[C@H](O)[C@@H]1OP(=O)([O-])[O-]>>*N[C@@H](CCCCNC(C)=O)C(*)=O.CC(C)(COP(=O)([O-])OP(=O)([O-])OC[C@H]1O[C@@H](N2C=NC3=C2N=CN=C3N)[C@H](O)[C@@H]1OP(=O)([O-])[O-])[C@@H](O)C(=O)NCCC(=O)NCCS.[H+]
Status: approved, chemically balanced.
Gene Ontology function: GO:0061733 protein-lysine-acetyltransferase activity
Cross-references: EcoCyc RXN0-7160; MetaCyc RXN0-7160
Specific form of: an acyl-CoA + L-lysyl-[protein] = N(6)-acyl-L-lysyl-[protein] + CoA + H(+) (RHEA:53916)
General form of 3 reaction(s):
- L-lysyl-[alpha-tubulin] + acetyl-CoA = N(6)-acetyl-L-lysyl-[alpha-tubulin] + CoA + H(+) (RHEA:15277)
- L-lysyl-[histone] + acetyl-CoA = N(6)-acetyl-L-lysyl-[histone] + CoA + H(+) (RHEA:21992)
- L-lysyl-[beta-tubulin] + acetyl-CoA = N(6)-acetyl-L-lysyl-[beta-tubulin] + CoA + H(+) (RHEA:74151)

Enzymes curated in Swiss-Prot (201 proteins, 54 organisms):
- Arabidopsis thaliana (Mouse-ear cress): NSI, GCN5-related N-acetyltransferase 2, chloroplastic (Q7X9V3; experimental; PMID:16461385, PMID:29967049, PMID:32633465); GNAT6, GCN5-related N-acetyltransferase 6, chloroplastic (Q8GUT5; experimental; PMID:32633465); GNAT9, GCN5-related N-acetyltransferase 9 (Q8S8E7; by similarity); GNAT3, GCN5-related N-acetyltransferase 3, chloroplastic (Q940H2; experimental; PMID:32633465); GNAT7, GCN5-related N-acetyltransferase 7, chloroplastic (Q94AC8; experimental; PMID:32633465); HAG1, Histone acetyltransferase GCN5 (Q9AR19; by sequence model); HAC1, Histone acetyltransferase HAC1 (Q9C5X9; experimental; PMID:11160878); SNAT2, GCN5-related N-acetyltransferase 1, chloroplastic (Q9C666; experimental; PMID:32633465); GNAT10, GCN5-related N-acetyltransferase 10, chloroplastic (Q9C7G6; experimental; PMID:32633465); HAG2, Histone acetyltransferase type B catalytic subunit (Q9FJT8; by similarity); HAM1, Histone acetyltransferase of the MYST family 1 (Q9FLF7; by similarity); HAC12, Histone acetyltransferase HAC12 (Q9FWQ5; by similarity); HAC2, Histone acetyltransferase HAC2 (Q9FYH1; by similarity); HAC5, Histone acetyltransferase HAC5 (Q9LE42; by similarity); HAC4, Histone acetyltransferase HAC4 (Q9LG11; by similarity); GNAT5, GCN5-related N-acetyltransferase 5, chloroplastic (Q9LR91; experimental; PMID:32633465); HAM2, Histone acetyltransferase of the MYST family 2 (Q9LXD7; experimental; PMID:16648464); MCC1, Histone acetyltransferase MCC1 (Q9M8T9); MBD9, Methyl-CpG-binding domain-containing protein 9 (Q9SGH2); GNAT8, GCN5-related N-acetyltransferase 8 (Q9ZV06; by similarity); GNAT4, GCN5-related N-acetyltransferase 4, chloroplastic (Q9ZV08; experimental; PMID:32633465)
- Aspergillus flavus (strain ATCC 200026 / FGSC A1120 / IAM 13836 / NRRL 3357 / JCM 12722 / SRRC 167): gcnE, Histone acetyltransferase gcnE (A0A7U2QYM2; physiological direction left-to-right; experimental; PMID:39601562)
- Bacillus subtilis (strain 168): huaK, Protein lysine acetyltransferase (O34536; physiological direction left-to-right; experimental; PMID:30808761); acuA, Acetoin utilization protein AcuA (P39065; experimental; PMID:16855235, PMID:18487328, PMID:19136592, PMID:39019872, PMID:39422507, PMID:40089509)
- Candidozyma auris (Yeast) (Candida auris): GCN5, Histone acetyltransferase GCN5 (A0AAW0VBZ2; physiological direction left-to-right; experimental; PMID:40394068, PMID:40066990)
- Drosophila melanogaster (Fruit fly): Naa60, N-alpha-acetyltransferase 60 (Q95SX8; curator inference; PMID:21981917); Tip60, Histone acetyltransferase Tip60 (Q960X4; experimental; PMID:15528408, PMID:22178397); Elp3, Elongator complex protein 3 (Q9VQZ6; physiological direction left-to-right; experimental; PMID:22153374)
- Escherichia coli (strain K12): yjaB, Peptidyl-lysine N-acetyltransferase YjaB (P09163; experimental; PMID:30352934); rimI, [Ribosomal protein bS18]-alanine N-acetyltransferase (P0A944; experimental; PMID:30352934); phnO, Aminoalkylphosphonate N-acetyltransferase (P16691; experimental; PMID:30352934); yiaC, Peptidyl-lysine N-acetyltransferase YiaC (P37664; experimental; PMID:30352934, PMID:36333310); patZ, Peptidyl-lysine N-acetyltransferase PatZ (P76594; experimental; PMID:21696463, PMID:26251518, PMID:26847092, PMID:27484197, PMID:30352934, PMID:39422507, PMID:40498448)
- Homo sapiens (Human): HAT1, Histone acetyltransferase type B catalytic subunit (O14929; experimental; PMID:11585814, PMID:22615379, PMID:9427644); CLOCK, Circadian locomoter output cycles protein kaput (O15516); TAF1, Transcription initiation factor TFIID subunit 1 (P21675; experimental; PMID:15870300); BLOC1S1, Biogenesis of lysosome-related organelles complex 1 subunit 1 (P78537; physiological direction left-to-right; curator inference; PMID:38281616); GTF2B, Transcription initiation factor IIB (Q00403; experimental; PMID:12931194); EP300, Histone acetyltransferase p300 (Q09472; physiological direction left-to-right; experimental; PMID:15448695, PMID:15653507, PMID:16285960, PMID:16337145, PMID:17761950, PMID:22084251, PMID:24120661, PMID:26990986, PMID:30197302, PMID:32561715); NCOA1, Nuclear receptor coactivator 1 (Q15788); ESCO2, N-acetyltransferase ESCO2 (Q56NI9; experimental; PMID:15958495); ESCO1, N-acetyltransferase ESCO1 (Q5FWF5; experimental; PMID:14576321, PMID:15958495, PMID:18614053); KAT6B, Histone acetyltransferase KAT6B (Q8WYB5; experimental; PMID:10497217); CREBBP, Histone lysine acetyltransferase CREBBP (Q92793; physiological direction left-to-right; experimental; PMID:11154691, PMID:12738767, PMID:24207024, PMID:24939902, PMID:30540930, PMID:35675826, PMID:28790157); KAT6A, Histone acetyltransferase KAT6A (Q92794; experimental; PMID:11313971, PMID:11742995, PMID:17925393); KAT2A, Histone acetyltransferase KAT2A (Q92830; experimental; PMID:16753578, PMID:17301242, PMID:23142079, PMID:27796307, PMID:29174768, PMID:35995428, PMID:38128537, PMID:39694035); KAT2B, Histone acetyltransferase KAT2B (Q92831; physiological direction left-to-right; experimental; PMID:23001180, PMID:27389534); KAT5, Histone acetyltransferase KAT5 (Q92993; physiological direction left-to-right; experimental; PMID:17189187, PMID:24835996, PMID:25865756, PMID:26291311, PMID:26829474, PMID:29040603, PMID:29765047, PMID:30409912, PMID:30704899, PMID:31857589, PMID:32034146, PMID:32817552, PMID:33938178, PMID:34077757); ABHD14B, Putative protein-lysine deacylase ABHD14B (Q96IU4; physiological direction right-to-left; curator inference; PMID:31478652); NAA60, N-alpha-acetyltransferase 60 (Q9H7X0; curator inference; PMID:21981917); KAT8, Histone acetyltransferase KAT8 (Q9H7Z6; physiological direction left-to-right; experimental; PMID:17189187, PMID:19854137, PMID:27292636, PMID:37369679); NAT8, N-acetyltransferase 8 (Q9UHE5; physiological direction left-to-right; experimental; PMID:19011241, PMID:22267734, PMID:24556617, PMID:31945187); NAT8B, N-acetyltransferase 8B (Q9UHF3; physiological direction left-to-right; experimental; PMID:19011241, PMID:22267734, PMID:24556617, PMID:31945187); GTF3C4, General transcription factor 3C polypeptide 4 (Q9UKN8; experimental; PMID:10523658); CDY2A, Testis-specific chromodomain protein Y 2 (Q9Y6F7); CDY1, Testis-specific chromodomain protein Y 1 (Q9Y6F8); NCOA3, Nuclear receptor coactivator 3 (Q9Y6Q9; experimental; PMID:9267036)
- Mus musculus (Mouse): Ep300, Histone acetyltransferase p300 (B2RWS6; physiological direction left-to-right; experimental; PMID:28576496, PMID:28883095, PMID:35075301); Nat8b-ps, N-acetyltransferase 8B (E0CYC6; physiological direction left-to-right; by similarity); Nat8f7, N-acetyltransferase family 8 member 7 (E0CYR6; experimental; PMID:25123547); Clock, Circadian locomoter output cycles protein kaput (O08785; experimental; PMID:16678094); Ncoa3, Nuclear receptor coactivator 3 (O09000); Bloc1s1, Biogenesis of lysosome-related organelles complex 1 subunit 1 (O55102; physiological direction left-to-right; by similarity); Crebbp, Histone lysine acetyltransferase CREBBP (P45481; experimental; PMID:15220471); Gtf2b, Transcription initiation factor IIB (P62915; by similarity); Ncoa1, Nuclear receptor coactivator 1 (P70365); Kat7, Histone acetyltransferase KAT7 (Q5SVQ0; physiological direction left-to-right; experimental; PMID:31827282, PMID:21149574); Esco1, N-acetyltransferase ESCO1 (Q69Z69; by similarity); Taf1, Transcription initiation factor TFIID subunit 1 (Q80UV9; by similarity); Gtf3c4, General transcription factor 3C polypeptide 4 (Q8BMQ2; by similarity); Kat6b, Histone acetyltransferase KAT6B (Q8BRB7; experimental; PMID:10821753); Hat1, Histone acetyltransferase type B catalytic subunit (Q8BY71; by similarity); Kat6a, Histone acetyltransferase KAT6A (Q8BZ21; by similarity); Kat5, Histone acetyltransferase KAT5 (Q8CHK4; physiological direction left-to-right; experimental; PMID:22539723, PMID:29765047, PMID:31294688); Esco2, N-acetyltransferase ESCO2 (Q8CIB9; by similarity); Abhd14b, Putative protein-lysine deacylase ABHD14B (Q8VCR7; physiological direction right-to-left; by similarity); Kat8, Histone acetyltransferase KAT8 (Q9D1P2; physiological direction left-to-right; experimental; PMID:30842237, PMID:31576060, PMID:34059674); Naa60, N-alpha-acetyltransferase 60 (Q9DBU2; by similarity); Kat2b, Histone acetyltransferase KAT2B (Q9JHD1; physiological direction left-to-right; by similarity); Kat2a, Histone acetyltransferase KAT2A (Q9JHD2; physiological direction left-to-right; curator inference; PMID:28424240); Nat8, N-acetyltransferase 8 (Q9JIY7; physiological direction left-to-right; by similarity); Nat8f3, N-acetyltransferase family 8 member 3 (Q9JIY8; experimental; PMID:25123547); Cdyl, Chromodomain Y-like protein (Q9WTK2; curator inference; PMID:12072557)
- Mycobacterium tuberculosis (strain ATCC 25177 / H37Ra): MRA_0812, Acetyl- and succinyl-CoA transferase MRA_812 (A5U0J1; experimental; PMID:34224344); eis, N-acetyltransferase Eis (A5U5B1; experimental; PMID:26817737, PMID:34224344)
- Mycobacterium tuberculosis (strain ATCC 25618 / H37Rv): Rv2170, GCN5-like protein acetyltransferase Rv2170 (O53504; physiological direction left-to-right; experimental; PMID:28250431); eis, N-acetyltransferase Eis (P9WFK7; experimental; PMID:22547814); Rv3423.1, Histone acetyltransferase (P9WKY5; experimental; PMID:26476134); Rv0802c, Acetyl- and succinyl-CoA transferase Rv0802c (P9WQG7; by similarity)
- Oryza sativa subsp. japonica (Rice): GCN5, Histone acetyltransferase GCN5 (Q338B9; physiological direction left-to-right; experimental; PMID:28487409); Os06g0704800, Probable histone acetyltransferase HAC-like 2 (Q5Z8V7; by similarity); HATB, Probable histone acetyltransferase type B catalytic subunit (Q6ES10; by similarity); Os02g0137500, Probable histone acetyltransferase HAC-like 1 (Q6YXY2; by similarity); Os07g0626600, Putative MYST-like histone acetyltransferase 1 (Q8LI34; by similarity); Os01g0246100, Probable histone acetyltransferase HAC-like 3 (Q9XHY7; by similarity)
- Pneumocystis carinii: Rtt109, Histone acetyltransferase Rtt109 (D3G9N3; physiological direction left-to-right; experimental; PMID:20656950)
- Pseudomonas syringae pv. syringae: hopZ1a, Serine/threonine-protein acetyltransferase HopZ1a (Q6VE93; experimental; PMID:22319451)
- Pyricularia oryzae (strain 70-15 / ATCC MYA-4617 / FGSC 8958) (Rice blast fungus) (Magnaporthe oryzae): HAT1, Histone acetyltransferase type B catalytic subunit (G4N7S6; experimental; PMID:30776962)
- Saccharolobus solfataricus (strain ATCC 35092 / DSM 1617 / JCM 11322 / P2) (Sulfolobus solfataricus): pat, N-acetyltransferase Pat (Q97V23; experimental; PMID:15824122, PMID:19473964)
- Saccharomyces cerevisiae (strain ATCC 204508 / S288c) (Baker's yeast): SAS3, Histone acetyltransferase SAS3 (P34218; experimental; PMID:10600516, PMID:10817755); SAS2, Histone acetyltransferase SAS2 (P40963; experimental; PMID:22020126); TAF1, Transcription initiation factor TFIID subunit 1 (P46677); GCN5, Histone acetyltransferase GCN5 (Q03330; experimental; PMID:10026213); HPA2, Histone acetyltransferase HPA2 (Q06592; experimental; PMID:10600387, PMID:23775086); RTT109, Histone acetyltransferase RTT109 (Q07794; physiological direction left-to-right; experimental; PMID:18568037, PMID:18707894, PMID:18719104); ESA1, Histone acetyltransferase ESA1 (Q08649; physiological direction left-to-right; experimental; PMID:22539722, PMID:29765047); HAT1, Histone acetyltransferase type B catalytic subunit (Q12341; experimental; PMID:24835250)
- Salmonella typhimurium (strain LT2 / SGSC1412 / ATCC 700720): yjaB, Peptidyl-lysine N-acetyltransferase YjaB (P40677; by similarity); tacT1, tRNA-acetylating toxin 1 (Q8ZL98; experimental; PMID:28559487); pat, Peptidyl-lysine N-acetyltransferase Pat (Q8ZMX2; experimental; PMID:15236963, PMID:22010215, PMID:39422507)
- Schizosaccharomyces pombe (strain 972 / ATCC 24843) (Fission yeast): mst1, Histone acetyltransferase mst1 (O94446; physiological direction left-to-right; by similarity); mst2, Histone acetyltransferase mst2 (Q10325; by similarity); hat1, Histone acetyltransferase type B catalytic subunit (Q9UTM7; by similarity); gcn5, Histone acetyltransferase gcn5 (Q9UUK2; experimental; PMID:14988732, PMID:31260531); rtt109, Histone acetyltransferase rtt109 (Q9Y7Y5; physiological direction left-to-right; by similarity)
- Simkania negevensis (strain ATCC VR-1471 / DSM 27360 / Z): cdu2, DeSUMOylase CE1 (F8L4W9; physiological direction left-to-right; experimental; PMID:42045228)
- Aspergillus flavus: rtt109, Histone acetyltransferase rtt109 (A0A364LXP7; physiological direction left-to-right; by similarity)
- Aspergillus fumigatus (strain ATCC MYA-4609 / CBS 101355 / FGSC A1100 / Af293) (Neosartorya fumigata): esa1, Histone acetyltransferase esa1 (Q4WHG1; physiological direction left-to-right; by similarity); hat1, Histone acetyltransferase type B catalytic subunit (Q4X0W8; by similarity)
- Aspergillus nidulans (strain FGSC A4 / ATCC 38163 / CBS 112.46 / NRRL 194 / M139) (Emericella nidulans): esa1, Histone acetyltransferase esa1 (C8VBH4; physiological direction left-to-right; by similarity); hat1, Histone acetyltransferase type B catalytic subunit (Q5AZR6; by similarity)
- Aspergillus oryzae (strain ATCC 42149 / RIB 40) (Yellow koji mold): hat1, Histone acetyltransferase type B catalytic subunit (Q2UEX1; by similarity); esa1, Histone acetyltransferase ESA1 (Q2UMQ5; physiological direction left-to-right; by similarity)
- Bacillus licheniformis (strain ATCC 14580 / DSM 13 / JCM 2505 / CCUG 7422 / NBRC 12200 / NCIMB 9375 / NCTC 10341 / NRRL NRS-1264 / Gibson 46): acuA, Acetoin utilization protein AcuA (Q65G33; by similarity)
- Bos taurus (Bovine): ABHD14B, Putative protein-lysine deacylase ABHD14B (A7YY28; physiological direction right-to-left; by similarity); NAA60, N-alpha-acetyltransferase 60 (Q17QK9; by similarity); GTF2B, Transcription initiation factor IIB (Q2KIN8; by similarity); BLOC1S1, Biogenesis of lysosome-related organelles complex 1 subunit 1 (Q2NKW0; physiological direction left-to-right; by similarity)
- Caenorhabditis elegans: lsy-12, Histone acetyltransferase lsy-12 (K8ERR8; by sequence model); cbp-1, Protein cbp-1 (P34545; by similarity); mys-1, Histone acetyltransferase Tip60 homolog (Q9TYU5; by similarity)
- Candida albicans (strain SC5314 / ATCC MYA-2876) (Yeast): HAT1, Histone acetyltransferase type B catalytic subunit (Q59VF4; by similarity); ESA1, Histone acetyltransferase ESA1 (Q5A7Q2; physiological direction left-to-right; by similarity)
- Candida glabrata (strain ATCC 2001 / BCRC 20586 / JCM 3761 / NBRC 0622 / NRRL Y-65 / CBS 138) (Yeast) (Nakaseomyces glabratus): HAT1, Histone acetyltransferase type B catalytic subunit (Q6FKS5; by similarity); ESA1, Histone acetyltransferase ESA1 (Q6FPH9; physiological direction left-to-right; by similarity); GCN5, Histone acetyltransferase GCN5 (Q6FTW5; by similarity)
- Cryptococcus deneoformans (strain B-3501A) (Cryptococcus neoformans var. neoformans serotype D): HAT1, Histone acetyltransferase type B catalytic subunit (P0CO07; by similarity); ESA1, Histone acetyltransferase ESA1 (P0CP03; physiological direction left-to-right; by similarity)
- Cryptococcus deneoformans (strain JEC21 / ATCC MYA-565) (Cryptococcus neoformans var. neoformans serotype D): HAT1, Histone acetyltransferase type B catalytic subunit (P0CO06; by similarity); ESA1, Histone acetyltransferase ESA1 (P0CP02; physiological direction left-to-right; by similarity)
- Danio rerio (Zebrafish) (Brachydanio rerio): kat2a, Histone acetyltransferase KAT2A (A0A0R4IXF6; by similarity); naa60, N-alpha-acetyltransferase 60 (A3KPA3; by similarity); kat2b, Histone acetyltransferase KAT2B (Q1LUC3; physiological direction left-to-right; by similarity); esco2, N-acetyltransferase ESCO2 (Q5SPR8; by similarity)
- Debaryomyces hansenii (strain ATCC 36239 / CBS 767 / BCRC 21394 / JCM 1990 / NBRC 0083 / IGC 2968) (Yeast) (Torulaspora hansenii): GCN5, Histone acetyltransferase GCN5 (Q6BGW1; by similarity); HAT1, Histone acetyltransferase type B catalytic subunit (Q6BSQ1; by similarity); ESA1, Histone acetyltransferase ESA1 (Q6BU95; physiological direction left-to-right; by similarity)
- Dictyostelium discoideum (Social amoeba): DDB_G0275159, Histone acetyltransferase type B catalytic subunit DDB_G0275159 (Q869X7; by similarity); DDB_G0274269, Histone acetyltransferase type B catalytic subunit DDB_G0274269 (Q86J12; by similarity)
- Eremothecium gossypii (strain ATCC 10895 / CBS 109.51 / FGSC 9923 / NRRL Y-1056) (Yeast) (Ashbya gossypii): HAT1, Histone acetyltransferase type B catalytic subunit (Q750F5; by similarity); GCN5, Histone acetyltransferase GCN5 (Q756G9; by similarity); ESA1, Histone acetyltransferase ESA1 (Q75BY2; physiological direction left-to-right; by similarity)
- Gibberella zeae (strain ATCC MYA-4620 / CBS 123657 / FGSC 9075 / NRRL 31084 / PH-1) (Wheat head blight fungus) (Fusarium graminearum): HAT1, Histone acetyltransferase type B catalytic subunit (Q4I6A4; by similarity); ESA1, Histone acetyltransferase ESA1 (Q4IEV4; physiological direction left-to-right; by similarity)
- Kluyveromyces lactis (strain ATCC 8585 / CBS 2359 / DSM 70799 / NBRC 1267 / NRRL Y-1140 / WM37) (Yeast) (Candida sphaerica): ESA1, Histone acetyltransferase ESA1 (Q6CKE9; physiological direction left-to-right; by similarity); HAT1, Histone acetyltransferase type B catalytic subunit (Q6CN95; by similarity); GCN5, Histone acetyltransferase GCN5 (Q6CXW4; by similarity)
- Macaca fascicularis (Crab-eating macaque) (Cynomolgus monkey): GTF2B, Transcription initiation factor IIB (Q4R3J5; by similarity); KAT6B, Histone acetyltransferase KAT6B (Q8WML3; by similarity)
- Mesocricetus auratus (Golden hamster): TAF1, Transcription initiation factor TFIID subunit 1 (Q60544)
- Mycobacterium bovis (strain ATCC BAA-935 / AF2122/97): eis, N-acetyltransferase Eis (P59772; by sequence model)
- Mycobacterium bovis (strain BCG / Pasteur 1173P2): eis, N-acetyltransferase Eis (A1KLA8; by sequence model)
- Mycobacterium bovis (strain BCG / Tokyo 172 / ATCC 35737 / TMC 1019): eis, N-acetyltransferase Eis (C1AQY1; by sequence model)
- Mycobacterium tuberculosis (strain CDC 1551 / Oshkosh): eis, N-acetyltransferase Eis (P9WFK6; by similarity); MT3532.1, Histone acetyltransferase (P9WKY4; by similarity); MT0822, Acetyl- and succinyl-CoA transferase MT0822 (P9WQG6; by similarity)
- Mycosarcoma maydis (Corn smut fungus) (Ustilago maydis): ESA1, Histone acetyltransferase ESA1 (Q4P3S3; physiological direction left-to-right; by similarity); HAT1, Histone acetyltransferase type B catalytic subunit (Q4PBE6; by similarity)
- Nannospalax ehrenbergi (Levantine blind mole-rat) (Nannospalax judaei): Clock, Circadian locomoter output cycles protein kaput (Q91YA8)
- Nannospalax galili (Northern Israeli blind subterranean mole rat) (Spalax galili): Clock, Circadian locomoter output cycles protein kaput (Q91YB0)
- Neurospora crassa (strain ATCC 24698 / 74-OR23-1A / CBS 708.71 / DSM 1257 / FGSC 987): hat-1, Histone acetyltransferase type B catalytic subunit (Q7RYU8; by similarity); esa-1, Histone acetyltransferase esa-1 (Q7S9B6; physiological direction left-to-right; by similarity)
- Pongo abelii (Sumatran orangutan) (Pongo pygmaeus abelii): BLOC1S1, Biogenesis of lysosome-related organelles complex 1 subunit 1 (Q5R7L8; physiological direction left-to-right; by similarity); ABHD14B, Putative protein-lysine deacylase ABHD14B (Q5R816; physiological direction right-to-left; by similarity); GTF2B, Transcription initiation factor IIB (Q5R886; by similarity); CLOCK, Circadian locomoter output cycles protein kaput (Q5RAK8); KAT5, Histone acetyltransferase KAT5 (Q5RBG4; physiological direction left-to-right; by similarity)
- Rattus norvegicus (Rat): Bloc1s1, Biogenesis of lysosome-related organelles complex 1 subunit 1 (D3ZKU7; physiological direction left-to-right; by similarity); Gtf2b, Transcription initiation factor IIB (P62916; by similarity); Naa60, N-alpha-acetyltransferase 60 (Q3MHC1; by similarity); Hat1, Histone acetyltransferase type B catalytic subunit (Q5M939; by similarity); Kat6a, Histone acetyltransferase KAT6A (Q5TKR9; by similarity); Kat8, Histone acetyltransferase KAT8 (Q5XI06; physiological direction left-to-right; by similarity); Abhd14b, Putative protein-lysine deacylase ABHD14B (Q6DGG1; physiological direction right-to-left; by similarity); Crebbp, Histone lysine acetyltransferase CREBBP (Q6JHU9; by similarity); Kat5, Histone acetyltransferase KAT5 (Q99MK2; physiological direction left-to-right; by similarity); Ncoa3, Nuclear receptor coactivator 3 (Q9EPU2); Nat8b, N-acetyltransferase 8B (Q9JIY6; physiological direction left-to-right; by similarity); Nat8f3, N-acetyltransferase family 8 member 3 (Q9QXS4; by similarity); Nat8, N-acetyltransferase 8 (Q9QXT3; physiological direction left-to-right; by similarity); Clock, Circadian locomoter output cycles protein kaput (Q9WVS9)
- Spalax carmeli (Southern Israeli blind subterranean mole rat): Clock, Circadian locomoter output cycles protein kaput (Q91YB2)
- Sus scrofa (Pig): NCOA1, Nuclear receptor coactivator 1 (Q4PJW2)
- Xenopus laevis (African clawed frog): ncoa3, Nuclear receptor coactivator 3 (O57539); gtf2b, Transcription initiation factor IIB (P29054; by similarity)
- Xenopus tropicalis (Western clawed frog) (Silurana tropicalis): naa60, N-alpha-acetyltransferase 60 (A8E5V7; by similarity); bloc1s1, Biogenesis of lysosome-related organelles complex 1 subunit 1 (Q0VFD8; physiological direction left-to-right; by similarity)
- Yarrowia lipolytica (strain CLIB 122 / E 150) (Yeast) (Candida lipolytica): ESA1, Histone acetyltransferase ESA1 (Q6C710; physiological direction left-to-right; by similarity); HAT1, Histone acetyltransferase type B catalytic subunit (Q6CC99; by similarity); GCN5, Histone acetyltransferase GCN5 (Q8WZM0)
- Zea mays (Maize): HAT1, Histone acetyltransferase type B catalytic subunit (Q8LPU4; by similarity)

Literature: PMID:25951519, PMID:22010215, PMID:32633465, PMID:30054468, PMID:30352934, PMID:22547814, PMID:15236963, PMID:17380162, PMID:33313896, PMID:39422507
